MAF
Type: protein
Organism: Homo sapiens
Identifier: O75444
Protein name: Transcription factor Maf

Curated causal relations that act on it:
GSK3A (Glycogen synthase kinase-3 alpha) up-regulates MAF by phosphorylation.
  Evidence (PMID 18042454; Homo sapiens): We showed that c-maf and mafb, like mafa, are indeed phosphorylated by gsk-3/ we demonstrated that phosphorylation by gsk-3 is conserved among the large maf proteins. It couples ubiquitination/degradation and transcriptional activation and modulates maf biological activity.

GSK3B (Glycogen synthase kinase-3 beta) up-regulates MAF by phosphorylation.
  Evidence (PMID 18042454; Homo sapiens): We showed that c-maf and mafb, like mafa, are indeed phosphorylated by gsk-3/ we demonstrated that phosphorylation by gsk-3 is conserved among the large maf proteins. It couples ubiquitination/degradation and transcriptional activation and modulates maf biological activity.

TEC (Tyrosine-protein kinase Tec) up-regulates the activity of MAF by phosphorylation at Tyr21 (TSPLAMEyVNDFDLM).
  Evidence (PMID 25993510; Homo sapiens): We subsequently investigated whether Tec phosphorylated c-Maf at Tyr21/92/131. We found that overexpression of Tec enhanced the binding of c-Maf to the MARE site derived from the IL-4 promoter (XREF_FIG). As shown in xref , tyrosine phosphorylation of c-Maf was strongly enhanced by Tec and this Tec-induced tyrosine phosphorylation was completely mitigated by Ptpn22.

HOXD12 (Homeobox protein Hox-D12) down-regulates the activity of MAF by binding.
  Evidence (PMID 11036080; in vitro): Hoxd12 and MHox, that interact with v-/c-Maf, using the phage display method. The Hox proteins also could associate with the other Maf protein family members, MafB, MafK, MafF, and MafG, but not with Jun and Fos. The Hox proteins negatively regulated the DNA binding, transactivation and cell-transforming abilities of Maf.

PRRX1 (Paired mesoderm homeobox protein 1) down-regulates the activity of MAF by binding.
  Evidence (PMID 11036080; in vitro): Hoxd12 and MHox, that interact with v-/c-Maf, using the phage display method. The Hox proteins also could associate with the other Maf protein family members, MafB, MafK, MafF, and MafG, but not with Jun and Fos. The Hox proteins negatively regulated the DNA binding, transactivation and cell-transforming abilities of Maf.

GSK3A (Glycogen synthase kinase-3 alpha) down-regulates MAF by phosphorylation.
  Evidence (PMID 18042454; Homo sapiens): We showed that c-maf and mafb, like mafa, are indeed phosphorylated by gsk-3/ we demonstrated that phosphorylation by gsk-3 is conserved among the large maf proteins. It couples ubiquitination/degradation and transcriptional activation and modulates maf biological activity.

GSK3B (Glycogen synthase kinase-3 beta) down-regulates MAF by phosphorylation.
  Evidence (PMID 18042454; Homo sapiens): We showed that c-maf and mafb, like mafa, are indeed phosphorylated by gsk-3/ we demonstrated that phosphorylation by gsk-3 is conserved among the large maf proteins. It couples ubiquitination/degradation and transcriptional activation and modulates maf biological activity.